DGKK, diacylglycerol kinase, kappa (Homo sapiens)
=================================================

Lipid-related gene in the LIPID MAPS Proteome Database (LMP001710). Gene ID 139189. UniProt Q5KSL6.

Synonyms: -
Alternate names: diacylglycerol kinase kappa; DGK-kappa; DAG kinase kappa; diglyceride kinase kappa; 142 kDa diacylglycerol kinase
Map Location: Xp11.22
EC Number: 2.7.1.107
Summary: The protein encoded by this gene is an enzyme that phosphorylates diacylglycerol, converting it to phosphatidic acid. The encoded protein is a membrane protein and is inhibited by hydrogen peroxide. Variations in this gene have been associated with hypospadias. [provided by RefSeq, Mar 2011]
Catalytic Activity: ATP + 1,2-diacyl-sn-glycerol = ADP + 1,2- diacyl-sn-glycerol 3-phosphate.
Enzyme Regulation: Inhibited in response to H(2)O(2).
Function: Phosphorylates diacylglycerol (DAG) to generate phosphatidic acid (PA).
Ptm: Phosphorylated at Tyr-78 by some member of the SRC family in response to H(2)O(2).
Similarity: Belongs to the eukaryotic diacylglycerol kinase family.
Similarity: Contains 1 DAGKc domain. {ECO
Similarity: Contains 1 PH domain. {ECO
Similarity: Contains 2 phorbol-ester/DAG-type zinc fingers.
Subcellular Location: Cytoplasm . Membrane ; Peripheral membrane protein .
Subunit: Does not form homooligomers.
Tissue Specificity: Expressed in testis, and to a lesser extent in placenta.
Reactome pathways: Effects of PIP2 hydrolysis; GPCR downstream signaling; Hemostasis; Platelet activation, signaling and aggregation
GO function: ATP binding (IEA); diacylglycerol kinase activity (IDA); metal ion binding (IEA); NAD+ kinase activity (IEA)
GO process: blood coagulation (TAS); diacylglycerol metabolic process (IDA); intracellular signal transduction (IDA); platelet activation (TAS); protein kinase C-activating G-protein coupled receptor signaling pathway (IEA); response to oxidative stress (IDA)
GO component: cytoplasm (IEA); plasma membrane (IDA)
Domains: ATP-NAD kinase-like domain; Diacylglycerol kinase, accessory domain; Diacylglycerol kinase, catalytic domain; Pleckstrin homology domain; Pleckstrin homology-like domain; Protein kinase C-like, phorbol ester/diacylglycerol-binding domain